NsrR regulon
Bacillus pumilus SAFR-032, RegPrecise 3

Biological process: Nitrosative stress response
Effector: Nitric oxide
Regulator family: Rrf2
Regulator locus tag: BPUM_0893
Regulog: NsrR - Bacillales
Regulator type: Transcription factor
Regulation mode: repressor
Size: 4 genes in 3 operons
Method: comparative genomics reconstruction; positions are relative to the first gene's start codon

Regulated operons:
- nsrR. Sites: AAAAGGTGTATTTTAAATACATCTTTA at -167 (score 7.5); AAAAGCAATATTTATAATACATGTTTT at -119 (score 6.4). Genes: nsrR (BPUM_0893): Transcription regulator of nitrosative stress response, Rrf2 family.
- hmp. Sites: AAAACATGTATTATAAATATTGCTTTT at -91 (score 6.4); TAAAGATGTATTTAAAATACACCTTTT at -43 (score 7.5). Genes: hmp (BPUM_0894): Flavohemoprotein.
- nasD-nasE. Site: AAAAGGTGTATTTTATATCTATGTTTA at -72 (score 6.6). Genes: nasD (BPUM_1811): Nitrite reductase [NAD(P)H] large subunit (EC 1.7.1.4); nasE (BPUM_1810): Nitrite reductase [NAD(P)H] small subunit (EC 1.7.1.4).
